Oxalic Acid
Drosophila melanogaster, Comparative Toxicogenomics Database, MeSH D019815

Interactions in context:
- CAPAR protein affects the reaction [[[lead acetate results in increased abundance of Lead] which co-treated with Oxalic Acid] results in increased secretion of Calcium Oxalate] (PMID 39153536)
- CAPAR protein affects the reaction [Oxalic Acid results in increased secretion of Calcium Oxalate] (PMID 39153536)
- SPOCK protein alternative form affects the reaction [[[lead acetate results in increased abundance of Lead] which co-treated with Oxalic Acid] results in increased secretion of Calcium Oxalate] (PMID 39153536)
- SPOCK protein alternative form affects the reaction [Oxalic Acid results in increased secretion of Calcium Oxalate] (PMID 39153536)
